PDZK1 (PDZ domain containing 1)
Signalling relations curated in SPIKE. Organism: Homo sapiens.

- Interacts with: PEX5 (IP) [PMID 16189514]; GFAP (IP) [PMID 16189514]; SCARB1 (IP) [PMID 16189514]; AKAP10 (IP) [PMID 16189514]; GUCY2C [PMID 11950846]; CLCN3 [PMID 12471024]; CFTR [PMID 11051556, 12471024]; BCR (IP) [PMID 15494376]